# α-conotoxin RgIA
Type: peptide

Targets:
- nicotinic acetylcholine receptor α10 subunit [CHRNA10] (antagonist, selective; human; α9α10)
- nicotinic acetylcholine receptor α9 subunit [CHRNA9] (antagonist, selective; human; α9α10)